gustatory receptor
KEGG ortholog K08471
Symbol: GR

[Functional classification]
  KEGG Orthology (KO) > Brite Hierarchies > Protein families: signaling and cellular processes > G protein-coupled receptors
  G protein-coupled receptors > Others > Chemoreception > Insect odorant and taste

[Genes in model organisms]
  Drosophila melanogaster (fruit fly): X:complement(11411783..>11413190) Gr10b, 2R:10362185..>10363584 Gr47a, 3R:21832503..>21834013 Gr93a, 2R:complement(<20685605..>20686910) Gr57a, 2R:<21976662..>21977957 Gr58c, Gr58b, Gr28a, 2L:complement(7454826..>7462247) Gr28b, Gr61a, Gr21a, Gr98a, 3R:complement(<16497817..>16498959) Gr89a, Gr32a, 3L:complement(<3894999..>3896603) Gr63a, 3L:4032062..>4035703 Gr64d, Gr8a, Gr23a, Gr5a, Gr43a, Gr33a, Gr2a, Gr47b, 2R:complement(<23102477..>23103733) Gr59c, 2R:<23080561..>23081725 Gr59a, 2R:<23082203..>23083366 Gr59b, 2R:complement(<23103941..>23105169) Gr59d, 2R:<21979860..>21981099 Gr58a, 3R:<27542497..>27543888 Gr98b, 3R:<27544443..>27545836 Gr98c, 3R:<27546052..>27547462 Gr98d, 3R:complement(<21844014..>21845265) Gr93c, 3R:<20121060..>20122277 Gr92a, 3R:<23051689..>23052903 Gr94a, 3R:complement(<21845454..>21846659) Gr93d, 3R:complement(<21842521..>21843765) Gr93b, 3R:complement(<9995544..>9996789) Gr85a, 2L:complement(<21367908..>21369706) Gr39b, 2L:<21290734..>21297686 Gr39a, 2L:complement(<1793668..>1794917) Gr22a, 2L:17178772..>17180064 Gr36b, 2L:<17176618..>17177921 Gr36a, 2L:<17180338..>17181632 Gr36c, 2L:complement(<1790617..>1791823) Gr22c, 2L:complement(<1789141..>1790361) Gr22d, 2L:complement(<1792057..>1793268) Gr22b, 2L:complement(<1755253..>1756451) Gr22f, 2L:<1784062..>1785286 Gr22e, Gr64f, Gr64c, Gr64b, Gr64e, Gr64a, 3L:complement(20737569..>20739430) Gr77a, Gr10a, X:<10061627..>10062785 Gr9a, Gr97a, 2R:<23542510..>23543885 Gr59f, 2R:complement(<23541054..>23542379) Gr59e, 3L:complement(<8305336..>8306980) Gr66a, 3L:<11751305..>11752474 Gr68a

[Cross-references]
  GO: 0008527
  TC: 1.A.69.2 1.A.69.3

[References]
  Ueno K et al. Trehalose sensitivity in Drosophila correlates with mutations in and expression of the gustatory receptor gene Gr5a. Curr Biol 11:1451-5 (2001) PMID:11566105
